Gluconeogenesis in Aliivibrio salmonicida (strain LFI1238) (Vibrio salmonicida (strain LFI1238))

Class: Carbohydrate biosynthesis

Member: Fructose-1,6-bisphosphatase class 1, gene fbp (VSAL_I0346), UniProt B6EPV3, EC 3.1.3.11
  beta-D-fructose 1,6-bisphosphate + H2O = beta-D-fructose 6-phosphate + phosphate [RHEA:11064]
  Cofactors: Mg(2+)
  Location: Cytoplasm
  Evidence for the pathway: by sequence model
Member: Phosphoenolpyruvate carboxykinase (ATP), gene pckA (VSAL_I2928), UniProt B6EGP7, EC 4.1.1.49
  oxaloacetate + ATP = phosphoenolpyruvate + ADP + CO2 [RHEA:18617]
  Cofactors: Mn(2+)
  Location: Cytoplasm
  Function: Involved in the gluconeogenesis. Catalyzes the conversion of oxaloacetate (OAA) to phosphoenolpyruvate (PEP) through direct phosphoryl transfer between the nucleoside triphosphate and OAA.
  Evidence for the pathway: by sequence model
Member: Glucose-6-phosphate isomerase, gene pgi (VSAL_I0385), UniProt B6ELK8, EC 5.3.1.9
  alpha-D-glucose 6-phosphate = beta-D-fructose 6-phosphate [RHEA:11816]
  Location: Cytoplasm
  Function: Catalyzes the reversible isomerization of glucose-6-phosphate to fructose-6-phosphate.
  Evidence for the pathway: by sequence model
Member: Triosephosphate isomerase, gene tpiA (VSAL_I0283), UniProt B6EPI8, EC 5.3.1.1
  D-glyceraldehyde 3-phosphate = dihydroxyacetone phosphate [RHEA:18585]
  Location: Cytoplasm
  Function: Involved in the gluconeogenesis. Catalyzes stereospecifically the conversion of dihydroxyacetone phosphate (DHAP) to D-glyceraldehyde-3-phosphate (G3P).
  Evidence for the pathway: by sequence model
